gymnodimine A
Homo sapiens, Comparative Toxicogenomics Database, MeSH C569130

Gymnodimine A results in increased cleavage of protein:
- CASP3 (PMID 37739050)

Effects on cell and tissue processes:
- gymnodimine A results in decreased mitochondrion organization, in Caco-2 Cells, Mitochondria (PMID 37739050)
- gymnodimine A affects regulation of mitochondrial membrane potential, in Caco-2 Cells, Mitochondria (PMID 37739050)
